Brinp1, Sst, Gad67 mouse PMID:29960053
Organism: Mus musculus
Type: Gene Ontology causal activity model
Gene products: Brinp1, Gad1, Sst

Activities:
1. activity of Brinp1 [mutant phenotype: PMID 29960053]
   occurs in: prefrontal cortex [PMID 29960053]
   is causally upstream of or within homeostasis of number of cells within a tissue [mutant phenotype: PMID 29960053]

2. activity of Brinp1 [mutant phenotype: PMID 29960053]
   occurs in: pyramidal neuron [PMID 29960053]
   is causally upstream of or within homeostasis of number of cells within a tissue [mutant phenotype: PMID 29960053]

3. activity of Sst [direct assay: PMID 29960053]
   occurs in: cytosol [PMID 29960053]

4. activity of Sst [direct assay: PMID 29960053]
   occurs in: neuron [PMID 29960053]

5. activity of Gad1 [direct assay: PMID 29960053]
   occurs in: perinuclear region of cytoplasm [PMID 29960053]

6. activity of Gad1 [direct assay: PMID 29960053]
   occurs in: neuron [PMID 29960053]